# CEBPB (CCAAT enhancer binding protein beta)

Organism: Homo sapiens
Source: TRRUST v2
Content: regulatory links found by sentence-based text mining and checked by hand

Activated targets (26):
- ABCB1 (ATP binding cassette subfamily B member 1): PMID 15044620
- ADM (adrenomedullin): PMID 9480831, 12630823
- CDKN1A (cyclin dependent kinase inhibitor 1A): PMID 15041706
- CRP (C-reactive protein): PMID 12667216, 23361365
- CSF3R (colony stimulating factor 3 receptor): PMID 10453008
- CSRP1 (cysteine and glycine rich protein 1): PMID 14522018
- CXCL8 (C-X-C motif chemokine ligand 8): PMID 15085176, 15688424, 11120852
- FURIN (furin, paired basic amino acid cleaving enzyme): PMID 8132667
- GDF15 (growth differentiation factor 15): PMID 24086573
- IL1B (interleukin 1 beta): PMID 17386941, 10383163, 10801783
- IL4 (interleukin 4): PMID 7594540, 15048722
- IL6 (interleukin 6): PMID 10903137, 8725624, 11120852
- INSR (insulin receptor): PMID 8288055
- IRF4 (interferon regulatory factor 4): PMID 19717648
- OXTR (oxytocin receptor): PMID 21734268
- PCK2 (phosphoenolpyruvate carboxykinase 2, mitochondrial): PMID 8093246
- PRDM1 (PR/SET domain 1): PMID 19717648
- PRSS50 (serine protease 50): PMID 18462069
- S100A9 (S100 calcium binding protein A9): PMID 9706399
- SAA2 (serum amyloid A2): PMID 8244997
- SFTPD (surfactant protein D): PMID 11912209
- SLC19A1 (solute carrier family 19 member 1): PMID 15652157
- SLC5A8 (solute carrier family 5 member 8): PMID 20082847
- STAR (steroidogenic acute regulatory protein): PMID 18583320, 10473624, 11111087, 19150388
- TNFAIP6 (TNF alpha induced protein 6): PMID 7876106, 7935377
- XBP1 (X-box binding protein 1): PMID 19717648

Repressed targets (2):
- CYP19A1 (cytochrome P450 family 19 subfamily A member 1): PMID 11994385, 7635140, 8603036
- GFER (growth factor, augmenter of liver regeneration): PMID 20690902, 20382118

Targets reported both ways (1):
- PTGS2 (prostaglandin-endoperoxide synthase 2): PMID 16820889, 18294142, 18820298, 10956548, 16699180, 17556653, 7559624

Targets, direction not stated (31):
- ALB (albumin): PMID 10542249
- ASNS (asparagine synthetase (glutamine-hydrolyzing)): PMID 15385533
- BCL2L1 (BCL2 like 1): PMID 19043455
- BTS1: PMID 9030974
- CR2 (complement C3d receptor 2): PMID 19487031
- CSH1 (chorionic somatomammotropin hormone 1): PMID 10855690
- CSH2 (chorionic somatomammotropin hormone 2): PMID 10855690
- DAPK1 (death associated protein kinase 1): PMID 19521987
- DDIT3 (DNA damage inducible transcript 3): PMID 16757577
- F8 (coagulation factor VIII): PMID 10959692
- FASLG (Fas ligand): PMID 12496392
- GADD45G (growth arrest and DNA damage inducible gamma): PMID 11012671
- GNLY (granulysin): PMID 12460196
- HBB (hemoglobin subunit beta): PMID 15833715
- HP (haptoglobin): PMID 11331273
- HSF1 (heat shock transcription factor 1): PMID 11801594
- IL10 (interleukin 10): PMID 12493739
- IL13 (interleukin 13): PMID 22981205
- IL24 (interleukin 24): PMID 10942517
- IL3 (interleukin 3): PMID 10453008
- IL5 (interleukin 5): PMID 10453008
- MAD1L1 (mitotic arrest deficient 1 like 1): PMID 21345218
- MMP1 (matrix metallopeptidase 1): PMID 19723873
- PLAC1 (placenta associated 1): PMID 19652226
- PRL (prolactin): PMID 10455153
- PTPN13 (protein tyrosine phosphatase non-receptor type 13): PMID 11696979
- SAA1 (serum amyloid A1): PMID 12410800
- SLC10A1 (solute carrier family 10 member 1): PMID 11031103
- TFF3 (trefoil factor 3): PMID 12297725
- TNF (tumor necrosis factor): PMID 10629048, 9566900
- TOP1 (DNA topoisomerase I): PMID 8524227
